# Tiamenidine hydrochloride (USAN)
KEGG drug D06126
Also called: Symcor (TN)

Properties:
- Formula: C8H10ClN3S. HCl
- Exact mass: 251.0051
- Mol weight: 252.16

Efficacy:
- Antihypertensive

Comment:
- Imidazoline derivative
- Chemical structure group: DG01535

Cross-references:
- CAS: 51274-83-0
- PubChem: 47207784
- LigandBox: D06126
- NIKKAJI: J268.948K
